infigratinib
Homo sapiens, Comparative Toxicogenomics Database, MeSH C568950

Infigratinib results in decreased phosphorylation of protein:
- FGFR3 (PMID 24784839)

Interactions in context:
- FGFR3 protein results in increased susceptibility to infigratinib (PMID 21936542)

Effects on cell and tissue processes:
- [FGFR3 protein results in increased susceptibility to infigratinib] promotes the reaction [infigratinib results in decreased cell population proliferation], in Urinary Bladder, Cell Line, Tumor (PMID 21936542)
- infigratinib results in decreased cell population proliferation, in Urinary Bladder, Cell Line, Tumor (PMID 21936542)
- infigratinib promotes the reaction [STA 9090 results in decreased cellular metabolic process], in Urinary Bladder, Cell Line, Tumor (PMID 24784839)
- infigratinib results in decreased cellular metabolic process, in Urinary Bladder, Cell Line, Tumor (PMID 24784839)
- STA 9090 promotes the reaction [infigratinib results in decreased cellular metabolic process], in Urinary Bladder, Cell Line, Tumor (PMID 24784839)
